2-Octaprenyl-6-methoxyphenol (5 repeating units) (cpd15202) in ModelSEED biochemistry

formula C37H56O2, charge 0, mass 532.0

BiGG 2omph_5

Formed in:
- S-Adenosyl-L-methionine + 2-Octaprenyl-6-hydroxyphenol (5 repeating units) <=> S-Adenosyl-homocysteine + H+ + 2-Octaprenyl-6-methoxyphenol (5 repeating units) (rxn09573)
- 2-Octaprenyl-6-methoxyphenol (5 repeating units) [inside] <=> 2-Octaprenyl-6-methoxyphenol (5 repeating units) [outside] (rxn09804)
Consumed in:
- 0.5 O2 + 2-Octaprenyl-6-methoxyphenol (5 repeating units) <=> 2-Octaprenyl-6-methoxy-1,4-benzoquinol (5 repeating units) (rxn09570)